Curated chemical-gene interactions, Comparative Toxicogenomics Database (part 3 of 3)
Organism: Rattus norvegicus

- [azoxystrobin co-treated with the compound co-treated with Chlorpyrifos co-treated with Glyphosate co-treated with imidacloprid co-treated with Thiabendazole] results in decreased methylation of PRSS3B gene (PMID 33854195)
- [azoxystrobin co-treated with the compound co-treated with Chlorpyrifos co-treated with Glyphosate co-treated with imidacloprid co-treated with Thiabendazole] results in decreased expression of PSMC2 mRNA (PMID 33854195)
- [azoxystrobin co-treated with the compound co-treated with Chlorpyrifos co-treated with Glyphosate co-treated with imidacloprid co-treated with Thiabendazole] results in decreased expression of PSMC4 mRNA (PMID 33854195)
- [azoxystrobin co-treated with the compound co-treated with Chlorpyrifos co-treated with Glyphosate co-treated with imidacloprid co-treated with Thiabendazole] results in decreased expression of PSMC5 mRNA (PMID 33854195)
- [azoxystrobin co-treated with the compound co-treated with Chlorpyrifos co-treated with Glyphosate co-treated with imidacloprid co-treated with Thiabendazole] results in decreased expression of PTPA mRNA (PMID 33854195)
- [azoxystrobin co-treated with the compound co-treated with Chlorpyrifos co-treated with Glyphosate co-treated with imidacloprid co-treated with Thiabendazole] results in increased expression of PUS10 mRNA (PMID 33854195)
- [azoxystrobin co-treated with the compound co-treated with Chlorpyrifos co-treated with Glyphosate co-treated with imidacloprid co-treated with Thiabendazole] results in increased expression of RABEP1 mRNA (PMID 33854195)
- [azoxystrobin co-treated with the compound co-treated with Chlorpyrifos co-treated with Glyphosate co-treated with imidacloprid co-treated with Thiabendazole] results in increased expression of RABL2 mRNA (PMID 33854195)
- [azoxystrobin co-treated with the compound co-treated with Chlorpyrifos co-treated with Glyphosate co-treated with imidacloprid co-treated with Thiabendazole] results in decreased methylation of RAMAC gene (PMID 33854195)
- [azoxystrobin co-treated with the compound co-treated with Chlorpyrifos co-treated with Glyphosate co-treated with imidacloprid co-treated with Thiabendazole] results in decreased expression of RANGAP1 mRNA (PMID 33854195)
- [azoxystrobin co-treated with the compound co-treated with Chlorpyrifos co-treated with Glyphosate co-treated with imidacloprid co-treated with Thiabendazole] results in decreased expression of RARS1 mRNA (PMID 33854195)
- [azoxystrobin co-treated with the compound co-treated with Chlorpyrifos co-treated with Glyphosate co-treated with imidacloprid co-treated with Thiabendazole] results in decreased expression of RBM14 mRNA (PMID 33854195)
- [azoxystrobin co-treated with the compound co-treated with Chlorpyrifos co-treated with Glyphosate co-treated with imidacloprid co-treated with Thiabendazole] results in increased expression of RBM3 mRNA (PMID 33854195)
- [azoxystrobin co-treated with the compound co-treated with Chlorpyrifos co-treated with Glyphosate co-treated with imidacloprid co-treated with Thiabendazole] results in decreased methylation of RBPMS gene (PMID 33854195)
- [azoxystrobin co-treated with the compound co-treated with Chlorpyrifos co-treated with Glyphosate co-treated with imidacloprid co-treated with Thiabendazole] results in increased expression of RESF1 mRNA (PMID 33854195)
- [azoxystrobin co-treated with the compound co-treated with Chlorpyrifos co-treated with Glyphosate co-treated with imidacloprid co-treated with Thiabendazole] results in increased expression of REV1 mRNA (PMID 33854195)
- [azoxystrobin co-treated with the compound co-treated with Chlorpyrifos co-treated with Glyphosate co-treated with imidacloprid co-treated with Thiabendazole] results in increased expression of RFX7 mRNA (PMID 33854195)
- [azoxystrobin co-treated with the compound co-treated with Chlorpyrifos co-treated with Glyphosate co-treated with imidacloprid co-treated with Thiabendazole] results in decreased methylation of RGCC gene (PMID 33854195)
- [azoxystrobin co-treated with the compound co-treated with Chlorpyrifos co-treated with Glyphosate co-treated with imidacloprid co-treated with Thiabendazole] results in decreased expression of RGS16 mRNA (PMID 33854195)
- [azoxystrobin co-treated with the compound co-treated with Chlorpyrifos co-treated with Glyphosate co-treated with imidacloprid co-treated with Thiabendazole] results in increased expression of RHOBTB3 mRNA (PMID 33854195)
- [azoxystrobin co-treated with the compound co-treated with Chlorpyrifos co-treated with Glyphosate co-treated with imidacloprid co-treated with Thiabendazole] results in increased methylation of RNASE10 gene (PMID 33854195)
- [azoxystrobin co-treated with the compound co-treated with Chlorpyrifos co-treated with Glyphosate co-treated with imidacloprid co-treated with Thiabendazole] results in decreased methylation of RND3 gene (PMID 33854195)
- [azoxystrobin co-treated with the compound co-treated with Chlorpyrifos co-treated with Glyphosate co-treated with imidacloprid co-treated with Thiabendazole] results in increased expression of RND3 mRNA (PMID 33854195)
- [azoxystrobin co-treated with the compound co-treated with Chlorpyrifos co-treated with Glyphosate co-treated with imidacloprid co-treated with Thiabendazole] results in decreased expression of RORC mRNA (PMID 33854195)
- [azoxystrobin co-treated with the compound co-treated with Chlorpyrifos co-treated with Glyphosate co-treated with imidacloprid co-treated with Thiabendazole] results in increased methylation of RXYLT1 gene (PMID 33854195)
- [azoxystrobin co-treated with the compound co-treated with Chlorpyrifos co-treated with Glyphosate co-treated with imidacloprid co-treated with Thiabendazole] results in decreased methylation of SALL4 gene (PMID 33854195)
- [azoxystrobin co-treated with the compound co-treated with Chlorpyrifos co-treated with Glyphosate co-treated with imidacloprid co-treated with Thiabendazole] results in decreased expression of SARDH mRNA (PMID 33854195)
- [azoxystrobin co-treated with the compound co-treated with Chlorpyrifos co-treated with Glyphosate co-treated with imidacloprid co-treated with Thiabendazole] results in increased expression of SCNN1A mRNA (PMID 33854195)
- [azoxystrobin co-treated with the compound co-treated with Chlorpyrifos co-treated with Glyphosate co-treated with imidacloprid co-treated with Thiabendazole] results in increased expression of SDR42E1 mRNA (PMID 33854195)
- [azoxystrobin co-treated with the compound co-treated with Chlorpyrifos co-treated with Glyphosate co-treated with imidacloprid co-treated with Thiabendazole] results in decreased expression of SERPINA1 mRNA (PMID 33854195)
- [azoxystrobin co-treated with the compound co-treated with Chlorpyrifos co-treated with Glyphosate co-treated with imidacloprid co-treated with Thiabendazole] results in decreased expression of SESN2 mRNA (PMID 33854195)
- [azoxystrobin co-treated with the compound co-treated with Chlorpyrifos co-treated with Glyphosate co-treated with imidacloprid co-treated with Thiabendazole] results in decreased expression of SETD6 mRNA (PMID 33854195)
- [azoxystrobin co-treated with the compound co-treated with Chlorpyrifos co-treated with Glyphosate co-treated with imidacloprid co-treated with Thiabendazole] results in increased methylation of SFRP2 gene (PMID 33854195)
- [azoxystrobin co-treated with the compound co-treated with Chlorpyrifos co-treated with Glyphosate co-treated with imidacloprid co-treated with Thiabendazole] results in increased expression of SH3BP2 mRNA (PMID 33854195)
- [azoxystrobin co-treated with the compound co-treated with Chlorpyrifos co-treated with Glyphosate co-treated with imidacloprid co-treated with Thiabendazole] results in decreased expression of SIGIRR mRNA (PMID 33854195)
- [azoxystrobin co-treated with the compound co-treated with Chlorpyrifos co-treated with Glyphosate co-treated with imidacloprid co-treated with Thiabendazole] results in increased expression of SIK2 mRNA (PMID 33854195)
- [azoxystrobin co-treated with the compound co-treated with Chlorpyrifos co-treated with Glyphosate co-treated with imidacloprid co-treated with Thiabendazole] results in increased expression of SLC12A6 mRNA (PMID 33854195)
- [azoxystrobin co-treated with the compound co-treated with Chlorpyrifos co-treated with Glyphosate co-treated with imidacloprid co-treated with Thiabendazole] results in increased expression of SLC20A1 mRNA (PMID 33854195)
- [azoxystrobin co-treated with the compound co-treated with Chlorpyrifos co-treated with Glyphosate co-treated with imidacloprid co-treated with Thiabendazole] results in decreased expression of SLC25A39 mRNA (PMID 33854195)
- [azoxystrobin co-treated with the compound co-treated with Chlorpyrifos co-treated with Glyphosate co-treated with imidacloprid co-treated with Thiabendazole] results in increased expression of SLC26A6 mRNA (PMID 33854195)
- [azoxystrobin co-treated with the compound co-treated with Chlorpyrifos co-treated with Glyphosate co-treated with imidacloprid co-treated with Thiabendazole] results in decreased expression of SLC37A2 mRNA (PMID 33854195)
- [azoxystrobin co-treated with the compound co-treated with Chlorpyrifos co-treated with Glyphosate co-treated with imidacloprid co-treated with Thiabendazole] results in decreased methylation of SLK gene (PMID 33854195)
- [azoxystrobin co-treated with the compound co-treated with Chlorpyrifos co-treated with Glyphosate co-treated with imidacloprid co-treated with Thiabendazole] results in increased expression of SMAD7 mRNA (PMID 33854195)
- [azoxystrobin co-treated with the compound co-treated with Chlorpyrifos co-treated with Glyphosate co-treated with imidacloprid co-treated with Thiabendazole] results in decreased methylation of SMPX gene (PMID 33854195)
- [azoxystrobin co-treated with the compound co-treated with Chlorpyrifos co-treated with Glyphosate co-treated with imidacloprid co-treated with Thiabendazole] results in decreased expression of SNRNP200 mRNA (PMID 33854195)
- [azoxystrobin co-treated with the compound co-treated with Chlorpyrifos co-treated with Glyphosate co-treated with imidacloprid co-treated with Thiabendazole] results in increased expression of SNX4 mRNA (PMID 33854195)
- [azoxystrobin co-treated with the compound co-treated with Chlorpyrifos co-treated with Glyphosate co-treated with imidacloprid co-treated with Thiabendazole] results in increased expression of SOCS3 mRNA (PMID 33854195)
- [azoxystrobin co-treated with the compound co-treated with Chlorpyrifos co-treated with Glyphosate co-treated with imidacloprid co-treated with Thiabendazole] results in decreased expression of SOD3 mRNA (PMID 33854195)
- [azoxystrobin co-treated with the compound co-treated with Chlorpyrifos co-treated with Glyphosate co-treated with imidacloprid co-treated with Thiabendazole] results in increased methylation of SOHLH1 gene (PMID 33854195)
- [azoxystrobin co-treated with the compound co-treated with Chlorpyrifos co-treated with Glyphosate co-treated with imidacloprid co-treated with Thiabendazole] results in increased expression of SPAG1 mRNA (PMID 33854195)
- [azoxystrobin co-treated with the compound co-treated with Chlorpyrifos co-treated with Glyphosate co-treated with imidacloprid co-treated with Thiabendazole] results in decreased methylation of SRD5A2 gene (PMID 33854195)
- [azoxystrobin co-treated with the compound co-treated with Chlorpyrifos co-treated with Glyphosate co-treated with imidacloprid co-treated with Thiabendazole] results in increased expression of SRRM2 mRNA (PMID 33854195)
- [azoxystrobin co-treated with the compound co-treated with Chlorpyrifos co-treated with Glyphosate co-treated with imidacloprid co-treated with Thiabendazole] results in increased expression of SRSF5 mRNA (PMID 33854195)
- [azoxystrobin co-treated with the compound co-treated with Chlorpyrifos co-treated with Glyphosate co-treated with imidacloprid co-treated with Thiabendazole] results in increased expression of STARD9 mRNA (PMID 33854195)
- [azoxystrobin co-treated with the compound co-treated with Chlorpyrifos co-treated with Glyphosate co-treated with imidacloprid co-treated with Thiabendazole] results in decreased expression of SUSD2 mRNA (PMID 33854195)
- [azoxystrobin co-treated with the compound co-treated with Chlorpyrifos co-treated with Glyphosate co-treated with imidacloprid co-treated with Thiabendazole] results in decreased expression of SYMPK mRNA (PMID 33854195)
- [azoxystrobin co-treated with the compound co-treated with Chlorpyrifos co-treated with Glyphosate co-treated with imidacloprid co-treated with Thiabendazole] results in decreased expression of TAT mRNA (PMID 33854195)
- [azoxystrobin co-treated with the compound co-treated with Chlorpyrifos co-treated with Glyphosate co-treated with imidacloprid co-treated with Thiabendazole] results in increased expression of TDP2 mRNA (PMID 33854195)
- [azoxystrobin co-treated with the compound co-treated with Chlorpyrifos co-treated with Glyphosate co-treated with imidacloprid co-treated with Thiabendazole] results in increased expression of TEAD2 mRNA (PMID 33854195)
- [azoxystrobin co-treated with the compound co-treated with Chlorpyrifos co-treated with Glyphosate co-treated with imidacloprid co-treated with Thiabendazole] results in decreased expression of TECR mRNA (PMID 33854195)
- [azoxystrobin co-treated with the compound co-treated with Chlorpyrifos co-treated with Glyphosate co-treated with imidacloprid co-treated with Thiabendazole] results in increased expression of TGDS mRNA (PMID 33854195)
- [azoxystrobin co-treated with the compound co-treated with Chlorpyrifos co-treated with Glyphosate co-treated with imidacloprid co-treated with Thiabendazole] results in decreased expression of TGFBI mRNA (PMID 33854195)
- [azoxystrobin co-treated with the compound co-treated with Chlorpyrifos co-treated with Glyphosate co-treated with imidacloprid co-treated with Thiabendazole] results in increased expression of TJAP1 mRNA (PMID 33854195)
- [azoxystrobin co-treated with the compound co-treated with Chlorpyrifos co-treated with Glyphosate co-treated with imidacloprid co-treated with Thiabendazole] results in decreased expression of TKT mRNA (PMID 33854195)
- [azoxystrobin co-treated with the compound co-treated with Chlorpyrifos co-treated with Glyphosate co-treated with imidacloprid co-treated with Thiabendazole] results in decreased expression of TMBIM6 mRNA (PMID 33854195)
- [azoxystrobin co-treated with the compound co-treated with Chlorpyrifos co-treated with Glyphosate co-treated with imidacloprid co-treated with Thiabendazole] results in increased expression of TMEM268 mRNA (PMID 33854195)
- [azoxystrobin co-treated with the compound co-treated with Chlorpyrifos co-treated with Glyphosate co-treated with imidacloprid co-treated with Thiabendazole] results in decreased expression of TMT1B mRNA (PMID 33854195)
- [azoxystrobin co-treated with the compound co-treated with Chlorpyrifos co-treated with Glyphosate co-treated with imidacloprid co-treated with Thiabendazole] results in increased expression of TNFAIP2 mRNA (PMID 33854195)
- [azoxystrobin co-treated with the compound co-treated with Chlorpyrifos co-treated with Glyphosate co-treated with imidacloprid co-treated with Thiabendazole] results in decreased expression of TOR3A mRNA (PMID 33854195)
- [azoxystrobin co-treated with the compound co-treated with Chlorpyrifos co-treated with Glyphosate co-treated with imidacloprid co-treated with Thiabendazole] results in increased expression of TRAF3IP2 mRNA (PMID 33854195)
- [azoxystrobin co-treated with the compound co-treated with Chlorpyrifos co-treated with Glyphosate co-treated with imidacloprid co-treated with Thiabendazole] results in increased expression of TRAFD1 mRNA (PMID 33854195)
- [azoxystrobin co-treated with the compound co-treated with Chlorpyrifos co-treated with Glyphosate co-treated with imidacloprid co-treated with Thiabendazole] results in increased expression of TRIM34 mRNA (PMID 33854195)
- [azoxystrobin co-treated with the compound co-treated with Chlorpyrifos co-treated with Glyphosate co-treated with imidacloprid co-treated with Thiabendazole] results in decreased expression of TSC22D3 mRNA (PMID 33854195)
- [azoxystrobin co-treated with the compound co-treated with Chlorpyrifos co-treated with Glyphosate co-treated with imidacloprid co-treated with Thiabendazole] results in increased expression of UBA3 mRNA (PMID 33854195)
- [azoxystrobin co-treated with the compound co-treated with Chlorpyrifos co-treated with Glyphosate co-treated with imidacloprid co-treated with Thiabendazole] results in decreased expression of UBB mRNA (PMID 33854195)
- [azoxystrobin co-treated with the compound co-treated with Chlorpyrifos co-treated with Glyphosate co-treated with imidacloprid co-treated with Thiabendazole] results in decreased expression of UBC mRNA (PMID 33854195)
- [azoxystrobin co-treated with the compound co-treated with Chlorpyrifos co-treated with Glyphosate co-treated with imidacloprid co-treated with Thiabendazole] results in increased expression of UCKL1 mRNA (PMID 33854195)
- [azoxystrobin co-treated with the compound co-treated with Chlorpyrifos co-treated with Glyphosate co-treated with imidacloprid co-treated with Thiabendazole] results in decreased expression of UNC45A mRNA (PMID 33854195)
- [azoxystrobin co-treated with the compound co-treated with Chlorpyrifos co-treated with Glyphosate co-treated with imidacloprid co-treated with Thiabendazole] results in decreased expression of UOX mRNA (PMID 33854195)
- [azoxystrobin co-treated with the compound co-treated with Chlorpyrifos co-treated with Glyphosate co-treated with imidacloprid co-treated with Thiabendazole] results in decreased expression of USP2 mRNA (PMID 33854195)
- [azoxystrobin co-treated with the compound co-treated with Chlorpyrifos co-treated with Glyphosate co-treated with imidacloprid co-treated with Thiabendazole] results in increased expression of USP40 mRNA (PMID 33854195)
- [azoxystrobin co-treated with the compound co-treated with Chlorpyrifos co-treated with Glyphosate co-treated with imidacloprid co-treated with Thiabendazole] results in increased expression of VEGFA mRNA (PMID 33854195)
- [azoxystrobin co-treated with the compound co-treated with Chlorpyrifos co-treated with Glyphosate co-treated with imidacloprid co-treated with Thiabendazole] results in decreased expression of VNN3 mRNA (PMID 33854195)
- [azoxystrobin co-treated with the compound co-treated with Chlorpyrifos co-treated with Glyphosate co-treated with imidacloprid co-treated with Thiabendazole] results in decreased expression of VTN mRNA (PMID 33854195)
- [azoxystrobin co-treated with the compound co-treated with Chlorpyrifos co-treated with Glyphosate co-treated with imidacloprid co-treated with Thiabendazole] results in decreased methylation of WDR11 gene (PMID 33854195)
- [azoxystrobin co-treated with the compound co-treated with Chlorpyrifos co-treated with Glyphosate co-treated with imidacloprid co-treated with Thiabendazole] results in decreased expression of WEE1 mRNA (PMID 33854195)
- [azoxystrobin co-treated with the compound co-treated with Chlorpyrifos co-treated with Glyphosate co-treated with imidacloprid co-treated with Thiabendazole] results in increased methylation of WFDC9 gene (PMID 33854195)
- [azoxystrobin co-treated with the compound co-treated with Chlorpyrifos co-treated with Glyphosate co-treated with imidacloprid co-treated with Thiabendazole] results in decreased methylation of YOD1 gene (PMID 33854195)
- [azoxystrobin co-treated with the compound co-treated with Chlorpyrifos co-treated with Glyphosate co-treated with imidacloprid co-treated with Thiabendazole] results in increased expression of ZFC3H1 mRNA (PMID 33854195)
- [azoxystrobin co-treated with the compound co-treated with Chlorpyrifos co-treated with Glyphosate co-treated with imidacloprid co-treated with Thiabendazole] results in increased expression of ZFP280D mRNA (PMID 33854195)
- [azoxystrobin co-treated with the compound co-treated with Chlorpyrifos co-treated with Glyphosate co-treated with imidacloprid co-treated with Thiabendazole] results in increased expression of ZFP36L2 mRNA (PMID 33854195)
- [azoxystrobin co-treated with the compound co-treated with Chlorpyrifos co-treated with Glyphosate co-treated with imidacloprid co-treated with Thiabendazole] results in increased expression of ZFP422 mRNA (PMID 33854195)
- [azoxystrobin co-treated with the compound co-treated with Chlorpyrifos co-treated with Glyphosate co-treated with imidacloprid co-treated with Thiabendazole] results in increased expression of ZFP455 mRNA (PMID 33854195)
- [azoxystrobin co-treated with the compound co-treated with Chlorpyrifos co-treated with Glyphosate co-treated with imidacloprid co-treated with Thiabendazole] results in increased expression of ZFP598 mRNA (PMID 33854195)
- [azoxystrobin co-treated with the compound co-treated with Chlorpyrifos co-treated with Glyphosate co-treated with imidacloprid co-treated with Thiabendazole] results in increased expression of ZMYM3 mRNA (PMID 33854195)
- [azoxystrobin co-treated with the compound co-treated with Chlorpyrifos co-treated with Glyphosate co-treated with imidacloprid co-treated with Thiabendazole] results in increased expression of ZMYM6 mRNA (PMID 33854195)
- [azoxystrobin co-treated with the compound co-treated with Chlorpyrifos co-treated with Glyphosate co-treated with imidacloprid co-treated with Thiabendazole] results in increased expression of ZRANB2 mRNA (PMID 33854195)

Effects on cell and tissue processes:
- the compound results in increased protein glucuronidation, in Hepatocytes, Cells, Cultured (PMID 36549901)
- [the compound results in increased protein glucuronidation] which results in increased glucuronidation of Thyroxine, in Hepatocytes, Cells, Cultured (PMID 36549901)

Compound: 2-chloro-N-(4-chlorobiphenyl-2-yl)nicotinamide (MeSH C550088)
